St6galnac6 (MGI:MGI:1355316)
GO-CAM causal activity model. Organism: Mus musculus.

Annotated activities:
- St6galnac6 has alpha-N-acetylgalactosaminide alpha-2,6-sialyltransferase activity [PMID 10702226]
- St6galnac6 acts causally upstream of or within ganglioside biosynthetic process [PMID 10702226]
Other statements:
- St6galnac6 (located in cytoplasm) [PMID 10702226]